MRPL17: pathway-derived functional interactions
Reactome functional interaction network. Organism: Homo sapiens.

MRPL17 is acted on by [catalysis, same complex, shared input] AURKAIP1, CHCHD1, DAP3, ERAL1, KGD4, MRPS10, MRPS11, MRPS12, MRPS14, MRPS15, MRPS16, MRPS17, MRPS18A, MRPS18B, MRPS18C, MRPS2, MRPS21, MRPS22, MRPS23, MRPS24, MRPS25, MRPS26, MRPS27, MRPS28, MRPS30, MRPS31, MRPS33, MRPS34, MRPS35, MRPS5, MRPS6, MRPS7, MRPS9, PTCD3.
MRPL17 is acted on by [catalysis, shared input] MTIF2, MTIF3.
MRPL17 is functionally linked, without direction, to [same complex, shared input] GFM1, GFM2, MRPL58, MRRF, MTRF1L, TUFM.
MRPL17 is functionally linked, without direction, to [same complex] GADD45GIP1, MRPL1, MRPL10, MRPL11, MRPL12, MRPL13, MRPL14, MRPL15, MRPL16, MRPL18, MRPL19, MRPL2, MRPL20, MRPL21, MRPL22, MRPL23, MRPL24, MRPL27, MRPL28, MRPL3, MRPL30, MRPL32, MRPL33, MRPL34, MRPL35, MRPL36, MRPL37, MRPL38, MRPL39, MRPL4, MRPL40, MRPL41, MRPL42, MRPL43, MRPL44, MRPL45, MRPL46, MRPL47, MRPL48, MRPL49, MRPL50, MRPL51, MRPL52, MRPL53, MRPL54, MRPL55, MRPL57, MRPL9, OXA1L.